L-threonyl-[protein] + UDP-alpha-D-glucose = 3-O-(alpha-D-glucosyl)-L-threonyl-[protein] + UDP + H(+)
Rhea reaction RHEA:64684

Left side:
- L-threonyl-[protein]: GENERIC:11060; reactive part L-threonine residue (CHEBI:30013)
- UDP-alpha-D-glucose [UDP-α-D-glucose(2−)]: CHEBI:58885; formula C15H22N2O17P2, charge -2; SMILES O=c1ccn([C@@H]2O[C@H](COP(=O)([O-])OP(=O)([O-])O[C@H]3O[C@H](CO)[C@@H](O)[C@H](O)[C@H]3O)[C@@H](O)[C@H]2O)c(=O)[nH]1
Right side:
- 3-O-(alpha-D-glucosyl)-L-threonyl-[protein]: GENERIC:16656; reactive part alpha-D-glucosyl-L-threonyl residue (CHEBI:156085)
- UDP [UDP(3−)]: CHEBI:58223; formula C9H11N2O12P2, charge -3; SMILES O=c1ccn([C@@H]2O[C@H](COP(=O)([O-])OP(=O)([O-])[O-])[C@@H](O)[C@H]2O)c(=O)[nH]1
- H(+) [hydron]: CHEBI:15378; formula H, charge 1; SMILES [H+]
Reaction SMILES (left to right): *N[C@H](C(*)=O)[C@@H](C)O.O=C1C=CN([C@@H]2O[C@H](COP(=O)([O-])OP(=O)([O-])O[C@H]3O[C@H](CO)[C@@H](O)[C@H](O)[C@H]3O)[C@@H](O)[C@H]2O)C(=O)N1>>*N[C@H](C(*)=O)[C@@H](C)O[C@H]1O[C@H](CO)[C@@H](O)[C@H](O)[C@H]1O.O=C1C=CN([C@@H]2O[C@H](COP(=O)([O-])OP(=O)([O-])[O-])[C@@H](O)[C@H]2O)C(=O)N1.[H+]
Status: approved, chemically balanced.

Enzymes curated in Swiss-Prot (6 proteins, 3 organisms):
- Clostridioides difficile (Peptoclostridium difficile): tcdA, Toxin A (P16154; physiological direction left-to-right; experimental; PMID:22267739, PMID:22747490, PMID:24905543, PMID:30622517, PMID:7775453); tcdB, Toxin B (P18177; physiological direction left-to-right; experimental; PMID:16157585, PMID:17901056, PMID:24905543, PMID:24919149, PMID:7777059); tcdB, Toxin B (Q9EXR0; physiological direction left-to-right; by similarity)
- Paraclostridium sordellii (Clostridium sordellii): tcsL, Cytotoxin-L (P0DUB4; physiological direction left-to-right; experimental; PMID:24905543, PMID:8858106); tcsL, Cytotoxin-L (Q46342; physiological direction left-to-right; experimental; PMID:17901056, PMID:19744486, PMID:24905543, PMID:24919149, PMID:27023605, PMID:27303685, PMID:30622517, PMID:8626575, PMID:8626586, PMID:8858106, PMID:9632667)
- Paraclostridium sordellii (strain ATCC 9714 / DSM 2141 / JCM 3814 / CCUG 9284 / LMG 15708 / NCIMB 10717 / 211) (Clostridium sordellii): tcsL, Cytotoxin-L (T0D3N5; physiological direction left-to-right; by similarity)

Literature: PMID:23387933, PMID:22267739, PMID:10966807
